PDAT, phospholipid:diacylglycerol acyltransferase (Arabidopsis thaliana)

Lipid-related gene in the LIPID MAPS Proteome Database (LMP010895). Gene ID 831208. UniProt Q9FNA9.

Synonyms: ARABIDOPSIS THALIANA PHOSPHOLIPID:DIACYLGLYCEROL ACYLTRANSFERASE; ATPDAT; PDAT; PDAT1; PHOSPHOLIPID DIACYLGLYCEROL ACYLTRANSFERASE; phospholipid:diacylglycerol acyltransferase; PHOSPHOLIPID:DIACYLGLYCEROL ACYLTRANSFERASE 1; T6I14.2
Alternate names: phospholipid:diacylglycerol acyltransferase
EC Number: 2.3.1.158
Catalytic Activity: Phospholipid + 1,2-diacylglycerol = lysophospholipid + triacylglycerol.
Disruption Phenotype: No visible phenotype. No changes in the fatty acid content and composition of seeds. Dgat1 and pdat1 double mutants produce sterile deformed pollen. {ECO:0000269 PubMed:15907694, ECO:0000269 PubMed:20040537}.
Function: Triacylglycerol formation by an acyl-CoA independent pathway. The enzyme preferentially transfers acyl groups from the sn-2 position of a phospholipid to diacylglycerol, thus forming an sn-1-lysophospholipid. Involved in epoxy and hydroxy fatty acid accumulation in seeds. Has complementary functions with DAG1 that are essential for triacylglycerol synthesis and normal development of both seeds and pollen. {ECO:0000269 PubMed:15247387, ECO:0000269 PubMed:20040537, ECO:0000269 PubMed:20101470}.
Pathway: Glycerolipid metabolism; triacylglycerol biosynthesis.
Similarity: Belongs to the AB hydrolase superfamily. Lipase family. {ECO:0000305}.
Subcellular Location: Membrane {ECO:0000305}; Single-pass membrane protein {ECO:0000305}.
Tissue Specificity: Ubiquitous. Highest expression in young developing seeds. {ECO:0000269 PubMed:15247387, ECO:0000269 PubMed:20040537, ECO:0000269 PubMed:20101470}.
KEGG pathways: Glycerolipid metabolism
BioCyc pathways: triacylglycerol biosynthesis
GO function: O-acyltransferase activity (IEA); phospholipid:diacylglycerol acyltransferase activity (IDA)
GO process: glycerol metabolic process (IEA); triglyceride biosynthetic process (IGI)
GO component: endoplasmic reticulum (IDA); integral component of membrane (IEA); vacuole (IDA)
Domains: Alpha/Beta hydrolase fold; Lecithin:cholesterol/phospholipid:diacylglycerol acyltransferase